A KEGG ortholog group

Functional classification
- KEGG Orthology (KO) > Brite Hierarchies > Protein families: genetic information processing > Membrane trafficking
- Membrane trafficking > Exocytosis > Calcium ion-dependent exocytosis > Synaptotagmins

The ortholog described above: synaptotagmin-6
KEGG ortholog K19906
Symbol: SYT6

Genes in model organisms
- Homo sapiens (human): SYT6
- Mus musculus (house mouse): Syt6
- Rattus norvegicus (rat): Syt6
- Danio rerio (zebrafish): syt6a, syt6b

Cross-references
- GO: 0019905 0005544

References
- Castillo Bennett J et al. Calcineurin-mediated dephosphorylation of synaptotagmin VI is necessary for acrosomal exocytosis. J Biol Chem 285:26269-78 (2010) doi:10.1074/jbc.M109.095752
